superpathway of stearidonate biosynthesis (cyanobacteria)

6 reactions in ModelSEED biochemistry, ordered through shared intermediates.

1. glycerol-3-phosphate acyltransferase (C18:0) (rxn34959): H+ + Glycerol-3-phosphate + Stearoyl-[acyl-carrier protein] <=> ACP + 1-octadecanoyl-sn-glycerol 3-phosphate
2. unnamed reaction (rxn41206): Acyl-[acyl-carrier protein] + 1-octadecanoyl-sn-glycerol 3-phosphate <=> ACP + 1-Stearoyl-L-Phosphatidate
3. unnamed reaction (rxn43777): O2 + 2 H+ + 2 Reduced-ferredoxins + 1-Stearoyl-L-Phosphatidate <=> 2 H2O + 2 Oxidized-ferredoxins + 1-Oleoyl-L-Phosphatidate. EC 1.14.19.28
4. unnamed reaction (rxn48066): O2 + 2 H+ + 2 Reduced-ferredoxins + 1-Oleoyl-L-Phosphatidate <=> 2 H2O + 2 Oxidized-ferredoxins + 1-Linoleoyl-L-Phosphatidate
5. unnamed reaction (rxn45620): O2 + 2 H+ + 2 Reduced-ferredoxins + 1-Linoleoyl-L-Phosphatidate <=> 2 H2O + 2 Oxidized-ferredoxins + 1-gamma-Linolenoyl-L-Phosphatidate
6. unnamed reaction (rxn46334): O2 + 2 H+ + 2 Reduced-ferredoxins + 1-gamma-Linolenoyl-L-Phosphatidate <=> 2 H2O + 2 Oxidized-ferredoxins + 1-stearidonoyl-L-Phosphatidate

Classes: Polyunsaturated Fatty Acid Biosynthesis; Unsaturated Fatty Acid Biosynthesis; Fatty Acid Biosynthesis; Fatty Acid and Lipid Biosynthesis

Contains: γ-linolenate biosynthesis III (cyanobacteria); linoleate biosynthesis III (cyanobacteria); oleate biosynthesis III (cyanobacteria); stearidonate biosynthesis (cyanobacteria)